Organism: Clostridium botulinum (strain ATCC 19397 / Type A)

Member: Phosphomethylpyrimidine synthase, gene thiC (CLB_2874), UniProt A7FXG9, EC 4.1.99.17
  5-amino-1-(5-phospho-beta-D-ribosyl)imidazole + S-adenosyl-L-methionine = 4-amino-2-methyl-5-(phosphooxymethyl)pyrimidine + CO + 5'-deoxyadenosine + formate + L-methionine + 3 H(+) [RHEA:24840]
  Cofactors: [4Fe-4S] cluster
  Evidence for the pathway: by sequence model

Sub-pathway: 4-methyl-5-(2-phosphoethyl)-thiazole from 5-(2-hydroxyethyl)-4-methylthiazole
Step 1 of 1: Hydroxyethylthiazole kinase 1, gene thiM1 (CLB_0491), UniProt A7FPT1, EC 2.7.1.50
  5-(2-hydroxyethyl)-4-methylthiazole + ATP = 4-methyl-5-(2-phosphooxyethyl)-thiazole + ADP + H(+) [RHEA:24212]
  Cofactors: Mg(2+)
  Evidence for the pathway: by sequence model
Step 1 of 1: Hydroxyethylthiazole kinase 2, gene thiM2 (CLB_2193), UniProt A7FVR9, EC 2.7.1.50
  5-(2-hydroxyethyl)-4-methylthiazole + ATP = 4-methyl-5-(2-phosphooxyethyl)-thiazole + ADP + H(+) [RHEA:24212]
  Cofactors: Mg(2+)
  Evidence for the pathway: by sequence model

Sub-pathway: thiamine phosphate from 4-amino-2-methyl-5-diphosphomethylpyrimidine and 4-methyl-5-(2-phosphoethyl)-thiazole
Step 1 of 1: Thiamine-phosphate synthase, gene thiE (CLB_0490), UniProt A7FPT0, EC 2.5.1.3
  2-[(2R,5Z)-2-carboxy-4-methylthiazol-5(2H)-ylidene]ethyl phosphate + 4-amino-2-methyl-5-(diphosphooxymethyl)pyrimidine + 2 H(+) = thiamine phosphate + CO2 + diphosphate [RHEA:47844]
  2-(2-carboxy-4-methylthiazol-5-yl)ethyl phosphate + 4-amino-2-methyl-5-(diphosphooxymethyl)pyrimidine + 2 H(+) = thiamine phosphate + CO2 + diphosphate [RHEA:47848]
  4-methyl-5-(2-phosphooxyethyl)-thiazole + 4-amino-2-methyl-5-(diphosphooxymethyl)pyrimidine + H(+) = thiamine phosphate + diphosphate [RHEA:22328]
  Cofactors: Mg(2+)
  Function: Condenses 4-methyl-5-(beta-hydroxyethyl)thiazole monophosphate (THZ-P) and 2-methyl-4-amino-5-hydroxymethyl pyrimidine pyrophosphate (HMP-PP) to form thiamine monophosphate (TMP).
  Evidence for the pathway: by sequence model

Pathway: thiamine diphosphate biosynthesis (cofactor biosynthesis) in Clostridium botulinum (strain ATCC 19397 / Type A).
